SAG: innate immunity interactions
Curated in InnateDB. Organism: Homo sapiens.

IKBKG interacts with SAG (physical association). pull down, epithelial cell, embryonic kidney cell line, PMID 20098747; anti tag coimmunoprecipitation, epithelial cell, embryonic kidney cell line, PMID 20098747